(2E)-lignocerenoyl-CoA (cpd24272) in ModelSEED biochemistry

formula C45H76N7O17P3S, charge -4, mass 1115.0; SMILES CCCCCCCCCCCCCCCCCCCCC/C=C/C(=O)SCCNC(=O)CCNC(=O)[C@H](O)C(C)(C)COP(=O)([O-])OP(=O)([O-])OC[C@H]1O[C@@H](n2cnc3c(N)ncnc32)[C@H](O)[C@@H]1OP(=O)([O-])[O-]; InChIKey UVJKZCSQLMWPMV-LQJAWXTISA-J

Synonyms: (2E)-tetracosenoyl-CoA; (E)-2-tetracosenoyl-CoA(4-); (E)-2-tetracosenoyl-coenzyme A(4-); 3'-phosphonatoadenosine 5'-{3-[(3R)-3-hydroxy-2,2-dimethyl-4-({3-[(2-{[(2E)-tetracos-2-enoyl]sulfanyl}ethyl)amino]-3-oxopropyl}amino)-4-oxobutyl] diphosphate}; trans-2,3-dihydro-lignocerenoyl-CoA; trans-lignocer-2-enoyl-CoA; trans-2-tetracosenoyl-coenzyme A(4-)

MetaCyc CPD-14282; ChEBI 74693

Formed in:
- (3R)-3-hydroxy-lignoceroyl-CoA <=> H2O + (2E)-lignocerenoyl-CoA (rxn22099, EC 4.2.1.-, 4.2.1.119)
- O2 + Lignoceroyl-CoA => H2O2 + (2E)-lignocerenoyl-CoA (rxn35687, EC 1.3.3.6)
- H+ + Lignoceroyl-CoA + oxidized [electron-transfer flavoprotein] <=> Reduced electron-transferring flavoprotein + (2E)-lignocerenoyl-CoA (rxn52426)
Consumed in:
- NADPH + H+ + (2E)-lignocerenoyl-CoA => NADP + Lignoceroyl-CoA (rxn19045, EC 1.3.1.-)
- NADH + H+ + (2E)-lignocerenoyl-CoA => NAD + Lignoceroyl-CoA (rxn52211)